A human disease entry

## Pathogens
Talaromyces marneffei

The disease described above: Talaromycosis
KEGG disease H02393
Also called: Penicilliosis
Category: Fungal infectious disease

Talaromycosis (penicilliosis) is a life-threatening mycosis caused by the dimorphic fungus Talaromyces marneffei, which was first isolated from a bamboo rat in Vietnam in 1956. It affects primarily immunocompromised residents and travellers in southeast Asia, southern China, and northeastern India. It is a major cause of death in patients with advanced HIV infection in these areas. Infections probably occur through inhalation of T. marneffei conidia.

## Classification
Human diseases in ICD-11 classification > 01 Certain infectious or parasitic diseases > Mycoses > 1F2K  Talaromycosis
Genome-based classification of infectious diseases > Fungal infections (mycosis) > Infections caused by ascomycetes

## Cross-references
ICD-11: 1F2K

## References
Cao C et al. Talaromycosis (Penicilliosis) Due to Talaromyces (Penicillium) marneffei: Insights into the Clinical Trends of a Major Fungal Disease 60 Years After the Discovery of the Pathogen. Mycopathologia 184:709-720 (2019) doi:10.1007/s11046-019-00410-2
Limper AH et al. Fungal infections in HIV/AIDS. Lancet Infect Dis 17:e334-e343 (2017) doi:10.1016/S1473-3099(17)30303-1
Ryan ET et al. Hunter's Tropical Medicine and Emerging Infectious Diseases (Tenth Edition) Elsevier (2020)
